Automatic matches of the figure's words to Homo sapiens gene names (unchecked): STAT1, JAK2, SHC2, GRB2, SOS1, HRAS, RAF1, MAP2K1, SET, PRKACA, PRKCZ, ADCY1, FOXO3, AKT3, CHUK, NFKBIA, NFKB1, PREX1, FGR, GNAI1, PIK3R5, GSK3A, RAC1, GNB5, ARRB1, ELMO1, PAK1, PARD3, ITK, VAV3, PTK2B, CDC42, MIR31, PTK2, WAS, TF, RHOA, ROCK1, PXN, RAP1A, BCAR1, CRK, RASGRP2, PLCB1, PRKCB, NCF1

Caption: The MinePath viewer for BM20 region normal versus high Alzheimer's disease based on the CERAD classification. (A) The ‘Controls’ panel. (B) The ‘Viewer’ that visualizes the Chemokine signalling pathway for the specific analysis. (C) The download area. (D) The network layout adjustment functionality. (E) Gene's annotation information from KEGG, MSigDB and PharmGKB. (F) Relation scoring (polarity, P-value, FDR, coverage).
Paper: minepath.org: a free interactive pathway analysis web server. Lefteris Koumakis, et al. Nucleic Acids Res. 2017 Jul 3;45(Web Server issue):W116-W121. PMC5570234, Figure 2
Pathway figure: MinePath viewer for BM20 region normal versus high Alzheimer's disease based on the CERAD classification
